PITX1: pathway-derived functional interactions
Reactome functional interaction network. Organism: Homo sapiens.

PITX1 is acted on by [expression control] CTBP2, TCF12.